Possible Homo sapiens genes, matched automatically to the figure's text: MIR21, XIAP, GSTP1, TP53INP1, MIR155, MLH1, CTNNB1
Possible Mus musculus genes, matched automatically to the figure's text: Xiap, Gstp1, Mir155, Mlh1, Ctnnb1

Caption: Impact of tumor-derived EVs in Cancer Therapy Resistance. EVs secreted from the few drug resistant (DR) cancer cells (on the left) or by normal cells within the tumor microenvironment (on the right) can contribute to exacerbate resistance in otherwise drug sensitive cancer cells (centre). (a) Exacerbated production of EVs by drug resistant cancer cell clones carrying on their surface the same tumour markers. These EVs will be targeted by certain monoclonal antibody-based therapeutics (e.g., trastuzumab, rituximab, etc.) and act as decoy receptors, lowering the availability of these targeted therapies to cancer cells. Additionally, in DR EVs (b) the drug efflux pumps may be inverted in the membrane of exosomes due to their biogenesis, when compared to their normal orientation in their donor cells. This can promote cytoplasmatic drug-influx into those EVs that will act as a drug efflux delivery system. EVs from a minor fraction of cancer drug resistant clones will (c) transfer functional drug efflux pumps (e.g., MDR1, MRP1, BCRP) to drug sensitive recipient cancer cells. This will enable recipient cells to efflux the drugs reducing the intracellular drug concentrations to sublethal levels. DR cancer cells can (d) promote the induction of anti-apoptotic pathways in recipient drug sensitive cells by transferring anti-apoptotic proteins (e.g., XIAPs, Bcl2, IAPs, Survivin, etc.). (e) Drug resistant clones also transfer TrpC5 protein through EVs to drug sensitive counterparts, activating the transcription factor NFATc3 and MDR1 gene expression. This will originate MDR1 efflux pumps production in recipient cells. (f) DR cell-derived EVs carry miR-31-5p that when internalized by drug sensitive counterparts promote down-regulation of MLH1 and consequently inhibit the mismatch repair system. This can lead to increased genomic instability and an aggressive phenotype in recipient cells. (g) DR cell-derived EVs have increased levels of GSTP1 mRNA/proteins that improve reactive oxygen species (ROS) detoxification in drug sensitive cells. Within the tumour microenvironment, stromal cells secrete EVs that will support a drug resistance phenotype in otherwise drug sensitive cancer cells. Indeed, (h) EVs from Cancer-associated Fibroblasts (CAFs) carry lncRNAs that will activate the β-catenin pathway in recipient cells inducing a cancer stem cell-like phenotype. Similarly, (i) EVs shed from Mesenchymal Stromal Cells (MSCs) have in their cargo miR-222/miR-223 and ZEB1 mRNA or (j) EVs secreted by monocytes carry miR155 that enable cancer resistance to several drugs (e.g., gemcitabine and cisplatin).
Paper: The Role of Extracellular Vesicles in the Hallmarks of Cancer and Drug Resistance. Cristina P. R. Xavier, et al. Cells. 2020 May;9(5):1141. PMC7290603, F3
Pathway figure: Impact of tumor-derived EVs in Cancer Therapy Resistance
